Organism: Homo sapiens
Source: DisGeNet, disease

Members (64):
- AHCY, ASAH1, BRAF, CBL, CCBE1, CTSA, DHCR7, DMPK, EBP, FH, FLT4, FOXC2, FOXP3, GALNS, GBA1, GBE1, GLA, GLB1, GLE1, GNPTAB, GUSB, HADHA, HBA2, HBZ, HRAS, IDUA, KLF1, KRAS, LARS2, LBR, LIPA, LZTR1, MAP2K1, MAP2K2, Mgu, NEU1, NPC1, NRAS, PEX1, PEX10, PEX11B, PEX12, PEX13, PEX14, PEX16, PEX19, PEX26, PEX3, PEX5, PEX6
- PEX7, PIEZO1, PMM2, PTPN11, RAF1, RIT1, SGPL1, SHOC2, SLC17A5, SMPD1, SOS1, SOS2, SUMF1, TALDO1

Category: Hydrops Fetalis